MNXR105248: Xylan 1 4 beta xylosidase

Reaction: 1 4 beta D Xylan (MNXM165397) + H2O (WATER) = D-xylose (MNXM169454)
Not balanced or not checked.
Compounds:
- 1 4 beta D Xylan (MNXM165397; biggM:14bxyl)
- H2O (WATER; mnx:WATER), H2O, charge 0, SMILES [H]O[H]
- D-xylose (MNXM169454; chebi:53455), C5H10O5, charge 0, SMILES OC1OC[C@@H](O)[C@H](O)[C@H]1O

The same reaction in each source database:
- BiGG XYL14BASE (Xylan 1 4 beta xylosidase): D-Xylose = H2O H2O + 1 4 beta D Xylan C5H8O4
